One subsystem of Salb-GEM, a genome-scale metabolic model of Streptomyces albus J1074: 4 reactions and 5 genes.
The model file names no subsystems; reactions are grouped by the subsystem or pathway that their identifiers have in BiGG, VMH, KEGG or MetaCyc, so a group may be only a fragment of its pathway.

1. phytoene synthase;prephytoene diphosphate synthase;prephytoene-diphosphate synthase;prephytoene synthase, EC 2.5.1.32, 2.5.1.99
   2 Geranylgeranyl diphosphate -> Diphosphate + prephytoenediphosphate  (cytoplasm)
   Genes: XNR_0271 or XNR_5685
   Note: Included by getModelFromHomology

2. Neurosporene, hydrogen-donor:oxygen oxidoreductase, EC 1.3.5.6, 1.3.99.26, 1.3.99.30, 1.3.99.31
   Hydrogen-donor + all-transneurosporene + O2 -> Hydrogen-acceptor + 2 H2O + all-trans-lycopene  (cytoplasm)
   Genes: XNR_4777 or XNR_5684
   Note: Included by getModelFromHomology

3. lycopene beta cyclase;lycopene beta-cyclase;trans lycopene beta- cyclase;trans -lycopene beta-cyclase, EC 5.5.1.19
   all-trans-lycopene -> gamma-carotene  (cytoplasm)
   Genes: XNR_5692
   Note: Included by getModelFromHomology

4. lycopene beta cyclase;gamma-carotene beta-cyclase;gamma-carotene beta- cyclase, EC 5.5.1.19
   gamma-carotene -> all-trans-beta-carotene  (cytoplasm)
   Genes: XNR_5692
   Note: Included by getModelFromHomology

Subsystem: Carotenoid biosynthesis